A drug

Properties:
* Component: Potassium chloride, Calcium chloride hydrate, Sodium chloride, Magnesium chloride, Sodium bicarbonate

Efficacy:
* Surgical aid (cardioplegic solution, cardioplegia)

Name of this drug: Potassium chloride, calcium chloride hydrate, sodium chloride, magnesium chloride and Sodium bicarbonate
KEGG drug D08814
Also called: Miotecter (TN)

Classification:
* Therapeutic category of drugs in Japan > 7  Agents not mainly for therapeutic purpose > 79  Other agents not mainly for therapeutic purpose > 799  Miscellaneous > 7990  Miscellaneous

Comment:
* Therapeutic category: 7990
* Product: D08814<JP>

Cross-references:
* PubChem: 96025497
